A KEGG ortholog group

[Reactions catalysed]
alpha-Oxo-benzeneacetic acid + CoA + NAD+ <=> Benzoyl-CoA + CO2 + NADH + H+ (R02450)

[Pathways]
Phenylalanine metabolism (map00360)
Metabolic pathways (map01100)

[Functional classification]
Enzymes > 1. Oxidoreductases > 1.2  Acting on the aldehyde or oxo group of donors > 1.2.1  With NAD+ or NADP+ as acceptor > 1.2.1.58  phenylglyoxylate dehydrogenase (acylating)
Enzymes of 2-oxocarboxylic acid metabolism [br01601.html] > 2-Oxoacid oxidizing enzymes

Name of this ortholog: phenylglyoxylate dehydrogenase delta subunit
KEGG ortholog K18358
Symbol: padF
EC: 1.2.1.58

[Cross-references]
GO: 0047110

[References]
Hirsch W et al. Phenylglyoxylate:NAD+ oxidoreductase (CoA benzoylating), a new enzyme of anaerobic phenylalanine metabolism in the denitrifying bacterium Azoarcus evansii. Eur J Biochem 251:907-15 (1998) PMID:9490067
